Curated chemical-gene interactions, Comparative Toxicogenomics Database
Organism: Bos taurus

The compound results in decreased activity of protein:
- CAT (PMID 16079130)

Compound: indole-3-carbaldehyde (MeSH C012381)
